Organism: Phlegmariurus tetrastichus (Tropical firmoss) (Lycopodium tetrastichum)

Member: Copper amine oxidase 1, gene CAO1, UniProt A0A8F1SZL3, EC 1.4.3.-
  cadaverine + O2 + H2O => 5-aminopentanal + H2O2 + NH4(+) [RHEA:69132] PMID:34112718, PMID:37938780
  Cofactors: Cu cation, L-topaquinone residue
  Location: Peroxisome
  Evidence for the pathway: experimental (PMID:34112718, PMID:37938780)
Member: Copper amine oxidase 2, gene CAO2, UniProt A0A8F1SZL0, EC 1.4.3.-
  cadaverine + O2 + H2O => 5-aminopentanal + H2O2 + NH4(+) [RHEA:69132] PMID:34112718
  Cofactors: Cu cation, L-topaquinone residue
  Location: Peroxisome
  Function: Oxidoreductase involved in early steps of the biosynthesis of quinolizidine (e.g. huperzines A and B, lycodine and lycopodine) and piperidine (e.g. pelletierine) natural products, acting as toxic repellents against herbivorous predators and used as memory and concentration enhancer, being inhibitors of the human acetylcholinesterase; pelletierine is a powerful vermifuge, particularly against tapeworms (PubMed:34112718). Catalyzes the conversion of cadaverine to 5-aminopentanal, a precursor of the piperidine alkaloid via a spontaneous reaction, in Lycopodiaceae (PubMed:34112718).
  Evidence for the pathway: experimental (PMID:34112718)

Pathway: pyrrolizidine alkaloid biosynthesis (alkaloid biosynthesis) in Phlegmariurus tetrastichus (Tropical firmoss) (Lycopodium tetrastichum).
